Relations of Homo sapiens RAET1G in Comparative Toxicogenomics Database, through Pathway Commons

RAET1G is affected by (-)-epigallocatechin 3-gallate [PMID 22079256]; Arsenic [PMID 32525701]; Resveratrol [PMID 23557933]; benzo[a]pyrene [PMID 27901495]; bis(2-chloroethyl) sulfide [PMID 25102026]; potassium chromate [PMID 22079256].